Reaction: UDP-D-galactose + Type II A antigen <=> UDP + Gal-TypeIIA glycolipid
KEGG reaction R06198

Equation:
UDP-D-galactose + Type II A antigen <=> UDP + Gal-TypeIIA glycolipid

Pathways:
* Glycosphingolipid biosynthesis - lacto and neolacto series (map00601)
* Metabolic pathways (map01100)

Enzymes:
* (EC 2.4.1.-)
